MNXR100063: Gamma carotene bcyclase

Reaction: gamma-carotene = all-trans-beta-carotene
Mass and charge balanced.
EC numbers: 5.5.1.19 (lycopene beta-cyclase)

The same reaction in each source database:
- BiGG GCATENEC (Gamma carotene bcyclase): Beta-Carotene = Gamma-Carotene
- BiGG LCYB (Lycopene cyclase (beta-carotene producing)): Beta-Carotene = Gamma-Carotene
- BiGG LYCBC2_h (Lycopene cyclase (beta-carotene producing)): Beta-Carotene = Gamma-Carotene
- KEGG R03824 (carotenoid beta-end group lyase (decyclizing)): gamma-Carotene <=> beta-Carotene
- MetaCyc RXN1F-151: gamma-carotene => beta-carotene
- Rhea 32239: gamma-carotene = all-trans-beta-carotene
- ModelSEED rxn11574 (carotenoid beta-end group lyase (decyclizing); R03824; lycopene beta-cyclase): gamma-Carotene = beta-Carotene
- ModelSEED rxn26506 (lycopene beta-cyclase; RXN1F-151.d; carotenoid beta-end group lyase (decyclizing)): gamma-Carotene = beta-Carotene
